ADGRE2 (egf-like module containing, mucin-like, hormone receptor-like 2)
Signalling relations curated in SPIKE. Organism: Homo sapiens.

- Member of: Adhesion GPCRs (family)